# PRCP
Organism: Homo sapiens
Identifier: P42785
Protein name: Lysosomal Pro-X carboxypeptidase

Regulation collected from pathway and interaction resources:
- AR (Androgen receptor) regulates transcription of PRCP [HTRIdb; PMID 20610535]
- FOXP3 (Forkhead box protein P3) regulates transcription of PRCP [HTRIdb; PMID 20554955]

Intercellular roles and location: intracellular, receptor